Organism: Pseudomonadaceae
Source: RegPrecise 3
Regulator type: Transcription factor
Regulation mode: repressor
Genomes: Azotobacter vinelandii AvOP (6 genes); Pseudomonas putida KT2440 (4 genes); Pseudomonas aeruginosa PAO1 (4 genes); Pseudomonas fluorescens Pf-5 (6 genes); Pseudomonas stutzeri A1501 (6 genes); Pseudomonas entomophila L48 (4 genes); Pseudomonas mendocina ymp (4 genes)
Most common sites: AATTGGTAAGACCAATT, AATTGGTCTTACCAATT, AATTGGTAATACCAATT, AATTGGTATTACCAATT, AACTGGTCAAGCCAGTA, TACTGGCTTGACCAGTT

Regulated gene orthologs, most conserved first:
- lldR (Lactate-responsive regulator LldR in Enterobacteria, GntR family): 7 of 7 genomes (Avin_43060, PP4734, PA4769, PFL_0818, PST_3335, PSEEN0769, Pmen_3633)
- lldP (L-lactate permease): 7 of 7 genomes (Avin_43070, PP4735, PA4770, PFL_0817, PST_3336, PSEEN0768, Pmen_3634)
- dld (D-Lactate dehydrogenase (EC 1.1.2.5)): 7 of 7 genomes (Avin_43110, PP4737, PA4772, PFL_0813, PST_3340, PSEEN0766, Pmen_3636)
- lldD (L-lactate dehydrogenase (EC 1.1.2.3)): 4 of 7 genomes (PP4736, PA4771, PSEEN0767, Pmen_3635)
- lldE (L-lactate dehydrogenase, Fe-S oxidoreductase subunit LldE): 3 of 7 genomes (Avin_43080, PFL_0816, PST_3337)
- lldF (L-lactate dehydrogenase, iron-sulfur cluster-binding subunit LldF): 3 of 7 genomes (Avin_43090, PFL_0815, PST_3338)
- lldG (L-lactate dehydrogenase, subunit LldG): 3 of 7 genomes (Avin_43100, PFL_0814, PST_3339)

Regulog: LldR - Pseudomonadaceae
Biological process: Lactate utilization
Effector: L-lactate
Regulator family: GntR/Others
